Organism: Homo sapiens
Source: CORUM
Purification: anti bait coimmunoprecipitation
Reference: PMID 15671026

Subunits (2):
- BACE1 (beta-secretase 1): Beta-secretase 1
- PAWR (pro-apoptotic WT1 regulator): PRKC apoptosis WT1 regulator protein

Complex: PAR4-BACE1 complex
The C-terminal domain of PAR-4 is necessary for forming a complex with the cytosolic tail of BACE1. PAR-4 may be directly involved in regulating the APP cleavage activity of BACE1.
Functions: protein catabolic process
Disease: This complex is involved in the pathogenesis of Alzheimer disease.
